CLEC2B
Organism: Homo sapiens
Protein name: C-type lectin domain family 2 member B

Ligands in cell-cell communication lists:
CLEC3A (C-type lectin domain family 3 member A): listed by LRdb, NicheNet v2, OmniPath ligrecextra, Ramilowski 2015, iTALK; putative
KLRF1 (Killer cell lectin-like receptor subfamily F member 1): listed by CellPhoneDB (via LIANA), Cellinker (via LIANA), connectomeDB2020; most lists have ligand and receptor the other way round; plasma membrane ligand; PMID 24223577